# Arf-GAP with dual PH domain-containing protein
KEGG ortholog K23781
Symbol: ADAP, CENTA

[Functional classification]
* KEGG Orthology (KO) > Brite Hierarchies > Protein families: signaling and cellular processes > Domain-containing proteins not elsewhere classified
* Domain-containing proteins not elsewhere classified > Pleckstrin homology (PH) domain-containing proteins > Other PH domain-containing proteins

[Genes in model organisms]
* Homo sapiens (human): ADAP1, ADAP2
* Mus musculus (house mouse): Adap2, Adap1
* Rattus norvegicus (rat): Adap1, Adap2
* Danio rerio (zebrafish): adap2, 101885454, zgc:92360

[Cross-references]
* GO: 0043533

[References]
* Venkateswarlu K and Cullen PJ. Molecular cloning and functional characterization of a human homologue of centaurin-alpha. Biochem Biophys Res Commun 262:237-44 (1999) doi:10.1006/bbrc.1999.1065
* Whitley P et al. Identification of centaurin-alpha2: a phosphatidylinositide-binding protein present in fat, heart and skeletal muscle. Eur J Cell Biol 81:222-30 (2002) doi:10.1078/0171-9335-00242
